Subunit: CTSB
Organism: Homo sapiens

Complexes listed under this subunit:
1. CTSB x4 [PDB; PDB:1csb, PDB:1gmy, PDB:6ay2, PDB:1huc, PDB:2ipp, PDB:5mbm, PDB:3ai8]
2. Cathepsin-B - cystatin-A complex: CSTA x2, CTSB x2 [ComplexPortal, PDB; PMID 14755292; PDB:3k9m]